MNXR107334: R02152

Reaction: acetyl-CoA (MNXM1104266) + histamine (MNXM635) = N-acetylhistamine (MNXM12367) + H(+) (MNXM1) + CoA (MNXM727276)
Mass and charge balanced.
Compounds:
- acetyl-CoA (MNXM1104266; chebi:57288), C23H34N7O17P3S, charge -4, SMILES CC(=O)SCCNC(=O)CCNC(=O)[C@H](O)C(C)(C)COP(=O)([O-])OP(=O)([O-])OC[C@H]1O[C@@H](N2C=NC3=C2N=CN=C3N)[C@H](O)[C@@H]1OP(=O)([O-])[O-]
- histamine (MNXM635; chebi:58432), C5H10N3, charge 1, SMILES [NH3+]CCC1=CNC=N1
- N-acetylhistamine (MNXM12367; chebi:28483), C7H11N3O, charge 0, SMILES CC(=O)NCCC1=CNC=N1
- H(+) (MNXM1; mnx:PROTON), H, charge 1, SMILES [H+]
- CoA (MNXM727276; chebi:57287), C21H32N7O16P3S, charge -4, SMILES CC(C)(COP(=O)([O-])OP(=O)([O-])OC[C@H]1O[C@@H](N2C=NC3=C2N=CN=C3N)[C@H](O)[C@@H]1OP(=O)([O-])[O-])[C@@H](O)C(=O)NCCC(=O)NCCS
EC numbers: 2.3.1.-

The same reaction in each source database:
- KEGG R02152: Histamine + Acetyl-CoA <=> 4-(beta-Acetylaminoethyl)imidazole + CoA
- ModelSEED rxn01551 (R02152): Acetyl-CoA + Histamine = CoA + H+ + 4-(beta-Acetylaminoethyl)imidazole
